4,4-dimethyl-5alpha-cholesta-8,24-dien-3beta-ol + 6 Fe(II)-[cytochrome b5] + 3 O2 + 5 H(+) = 4beta-methylzymosterol-4alpha-carboxylate + 6 Fe(III)-[cytochrome b5] + 4 H2O
Rhea reaction RHEA:55244

Left side:
- 4,4-dimethyl-5alpha-cholesta-8,24-dien-3beta-ol [14-demethyllanosterol]: CHEBI:18364; formula C29H48O, charge 0; SMILES CC(C)=CCC[C@@H](C)[C@H]1CC[C@H]2C3=C(CC[C@]12C)[C@@]1(C)CC[C@H](O)C(C)(C)[C@@H]1CC3
- 6 x Fe(II)-[cytochrome b5]: GENERIC:10438; reactive part Fe(2+) (CHEBI:29033)
- 3 x O2 [dioxygen]: CHEBI:15379; formula O2, charge 0; SMILES O=O
- 5 x H(+) [hydron]: CHEBI:15378; formula H, charge 1; SMILES [H+]
Right side:
- 4beta-methylzymosterol-4alpha-carboxylate [4β-methylzymosterol-4α-carboxylate]: CHEBI:64925; formula C29H45O3, charge -1; SMILES CC(C)=CCC[C@@H](C)[C@H]1CC[C@H]2C3=C(CC[C@]12C)[C@@]1(C)CC[C@H](O)[C@@](C)(C(=O)[O-])[C@@H]1CC3
- 6 x Fe(III)-[cytochrome b5]: GENERIC:10439; reactive part Fe(3+) (CHEBI:29034)
- 4 x H2O [water]: CHEBI:15377; formula H2O, charge 0; SMILES O
Reaction SMILES (left to right): [H][C@@]12CC[C@]([H])([C@H](C)CCC=C(C)C)[C@@]1(C)CCC1=C2CC[C@@]2([H])C(C)(C)[C@@H](O)CC[C@]12C.[Fe+2].[Fe+2].[Fe+2].[Fe+2].[Fe+2].[Fe+2].O=O.O=O.O=O.[H+].[H+].[H+].[H+].[H+]>>[H][C@@]12CCC3=C(CC[C@@]4(C)[C@@]3([H])CC[C@]4([H])[C@H](C)CCC=C(C)C)[C@@]1(C)CC[C@H](O)[C@@]2(C)C(=O)[O-].[Fe+3].[Fe+3].[Fe+3].[Fe+3].[Fe+3].[Fe+3].[H]O[H].[H]O[H].[H]O[H].[H]O[H]
Status: approved, chemically balanced.
Cross-references: MetaCyc RXN-13712

Enzymes curated in Swiss-Prot (8 proteins, 8 organisms):
- Homo sapiens (Human): MSMO1, Methylsterol monooxygenase 1 (Q15800; physiological direction left-to-right; experimental; PMID:21285510, PMID:28673550, PMID:26114596)
- Saccharomyces cerevisiae (strain ATCC 204508 / S288c) (Baker's yeast): ERG25, C-4 methylsterol oxidase ERG25 (P53045; physiological direction left-to-right; experimental; PMID:12880870, PMID:8552601)
- Macaca fascicularis (Crab-eating macaque) (Cynomolgus monkey): MSMO1, Methylsterol monooxygenase 1 (Q4R4Q4; physiological direction left-to-right; by similarity)
- Mus musculus (Mouse): Msmo1, Methylsterol monooxygenase 1 (Q9CRA4; physiological direction left-to-right; by similarity)
- Pongo abelii (Sumatran orangutan) (Pongo pygmaeus abelii): MSMO1, Methylsterol monooxygenase 1 (Q5R574; physiological direction left-to-right; by similarity)
- Rattus norvegicus (Rat): Msmo1, Methylsterol monooxygenase 1 (O35532; physiological direction left-to-right; by similarity)
- Schizosaccharomyces pombe (strain 972 / ATCC 24843) (Fission yeast): erg25, C-4 methylsterol oxidase erg25 (Q9UUH4; physiological direction left-to-right; by similarity)
- Sus scrofa (Pig): MSMO1, Methylsterol monooxygenase 1 (Q6UGB2; physiological direction left-to-right; by similarity)

Literature: PMID:23583456, PMID:16246076, PMID:21285510
